Control of the mitotic spindle organization by kinesins

Organism: Plasmodium falciparum 3D7
Source: Malaria Parasite Metabolic Pathways (MPMP)

Category: Cell-Cell Interactions > Motility

Proteins in the map:
- Aurora A (EC 2.7.11.1): PF3D7_0610600 (calcium-dependent protein kinase 2)
- Aurora B (EC 2.7.11.1): PF3D7_0309200 (serine/threonine protein kinase ark2, putative)
- CDK1 (EC 2.7.11.22): PF3D7_0417800 (cdc2-related protein kinase 1)
- HSP110: PF3D7_0708800 (PfHsp70-z)
- HSP70: PF3D7_0818900 (PfHsp70-1)
- Kin-13: PF3D7_1245100 (kinesin-13, putative)
- Kin-14: PF3D7_1146700 (kinesin-x4, putative)
- Kin-5: PF3D7_0317500 (kinesin-5)
- Kin-7: PF3D7_1211000 (kinesin-x3, putative)
- Kin-8: PF3D7_0319400 (kinesin-8x)
- kinesin-8b: PF3D7_0111000
- MCAK: PF3D7_1245100 (kinesin-13, putative)
- Plk1 (EC 2.7.11.1): PF3D7_1246900 (RAC-beta serine/threonine protein kinase)
